Curated chemical-gene interactions, Comparative Toxicogenomics Database
Organism: Homo sapiens

The compound results in decreased expression of mRNA:
- ABO, ABRAXAS1, ACCS, ADAMTS10, ADAP1, ADGRD1, AGTRAP, ANXA4, ARHGEF40, ARMCX5-GPRASP2, ARRDC3-AS1, ATP5F1A, ATP5PB, ATP7B, ATPSCKMT, BCL9, BDH1, C1RL-AS1, CAPS2, CBS, CCDC18-AS1, CD82, CDC42SE2, CDK20, CLMN, CMBL, CPAMD8, CPT1C, CRYZL2P-SEC16B, CTDSP1, CYP4F3, DCBLD1, DDX11-AS1, DDX56, DES, DGCR5, DNAJB14, DNHD1, DPEP1, DUXAP8, ECHDC2, DRC8, EIF4G2, ENTR1, EPHX2, ERG, ERMP1, EXD3, EXOSC2, FAH, FAM86B3P, TSLIG3C, FAN1, FDPS, FGGY, FOXP2, FSD1, FTX, FZD10-AS1, GAS6-AS1, GLUL, GMDS-DT, GRIP2, GSTM4, HAR1A, HFE, HLA-F, HSD17B7, ID2-AS1, IL17RC, ISG20, JAK3, JPH3, KDM5B, KYAT3, L3MBTL2, LARP1B, LBHD1, LINC00265, LINC00319, LINC00662, LINC00665, LINC00689, LINC00847, LINC00958, LINC01145, LINC01547, LINC01550, LINC01703, LINC01843, FBXL9P, LRRC37A6P, MALAT1, MAP4K3-DT, MAPK15, MBD5, ME2, MIR210HG, MIR4435-2HG, MIR99AHG, MROH6, MRPS16, MTMR11, MYBPHL, MYO10, NBPF3, NDUFB5, NEBL, NECAB3, NGEF, NIT1, NKILA, NLRX1, NME7, NPIPA1, NPL, NR1H3, NRBP2, NRDC, NRP2, NSMCE1, NUMA1, OIP5-AS1, OTOG, OXLD1, PALLD, PATJ, PDE10A, PDZD2, PGGHG, PIGZ, PLEKHG5, PMS2P4, PPEF1, PPHLN1, PPM1B, PPP1R12A-AS1, PPP1R36, PROM2, PROSER3, PTGDS, PTGR2, R3HDM2, RAB10, RABGGTA, RABL3, RALGDS, RBCK1, RDM1P5, RDX (PMID 39904859)
- REX1BD, RFNG, RGL3, RGS11, RHPN1, RNF212, ROBO3, RORC, RWDD3, SAMHD1, SELENBP1, SELENOM, SET, SETD5, SH2D2A, SH3BGRL, SIPA1L1, SLC1A7, SLC37A4, SLC39A11, SLC48A1, SLCO2A1, SLCO3A1, SLX4, SMYD3, SNCG, SNHG16, SOS1-IT1, SP2-AS1, SPOCK2, STAT2, STN1, TANGO2, TAFAZZIN, TBC1D5, TBCE, TDRKH-AS1, THOC7, THSD8, TKFC, TMEM150A, TMEM175, TMEM266, TMEM39B, TMEM51-AS1, TP53TG1, TPM1, TPM4, TRAF4, TRIM16L, TRMT9B, TRPM4, TSPAN17, TYSND1, UCP2, VIM-AS1, VPS39, WDFY3-AS2, WDR44, ZBTB20, ZEB1, ZFP90, ZNF426-DT (PMID 39904859)

The compound results in increased expression of mRNA:
- ACVR1B, ADAM11, ANAPC5, AOX1, APRT, ARVCF, ATP5MF, ATP6V0B, BCL9L, BRCA1, C2orf92, CA5BP1, CASC19, CCDC17, CCNG1, CDKN2B-AS1, CENPT, CERS2, CFDP1, CHD4, CKB, CSF2RA, CSNK2A1, CUL9, CYP3A7, CYTH1, DAB2, DDX3X, DIO3OS, DKK1, DLL4, DMRT1, DOP1A, EBLN3P, EFNA1, EIF2B5, ELP3, ERH, EEIG1, FAM9B, FAS, FBXL2, GINS3, GNPTG, GPX8, GRPEL2, GSTP1, GTF2A2, GTF2H2B, GUK1, HDGF, HIGD1A, HIVEP3, HSPA8, IDH3A, IFT140, IGFL2-AS1, IMPA1, ISY1, KAT6A, KDM3A, KIF17, LAMA1, LBX2-AS1, LINC00511, LINC00536, LINC00623, LINC00923, LPL, MAPK12, MAPK8IP3, MIR503HG, MKLN1, MTRF1L, MTRR, MYO18A, NEDD8, NEU1, NMT1, NUP35, NUTM2B-AS1, OAZ3, ORC6, PARD6G-AS1, PFKFB4, PHF14, PKD1L2, PKMYT1, PKN3, PNPLA2, POU5F1, PSG4, PSG5, PSG6, PVT1, R3HCC1L, REXO1, REXO4, RGS5, SAFB, SBF2-AS1, SCAMP3, SCOC, SDHA, SH2D5, SH3TC1, SLAMF7, SLC38A2, SLC39A1, SMG1P1, SMTN, SUB1, SUN2, SYNE1, SYNRG, TANK, TESK1, TMEM167A, TNFRSF14, TP73, TRAP1, TRIM28, TRIT1, TTC7A, TTLL5, UBE2V2, UBXN1, USP54, VCL, VPS53, WDR20, WNT2B, YAP1, ZMYM1, ZNF518A, ZNF598 (PMID 39904859)
- TNFRSF10B (PMID 21887462)

The compound results in decreased expression of protein:
- AURKA, BCL2, CCNA1, CCNB1, CDC25A, CDK1 (PMID 22841670)
- CDH2, ITGA6, MMP2, MMP9, VIM (PMID 37836626)
- TYMS (PMID 39949800)

The compound affects the expression of mRNA:
- CDK5RAP1, ELOVL1, ENTPD1-AS1, FENDRR, P4HB, SECISBP2, SNHG14 (PMID 39904859)

The compound results in increased expression of protein:
- BAX, CDKN1A, TP53 (PMID 22841670)
- CDH1 (PMID 37836626)
- DDIT3 (PMID 25068992)

The compound results in increased cleavage of protein:
- CASP3, CASP9, PARP1 (PMID 22841670)

The compound results in increased phosphorylation of protein:
- EIF2AK3, ERN1 (PMID 25068992)

The compound results in increased susceptibility to protein:
- TNF, TNFSF10 (PMID 21887462)

The compound results in decreased phosphorylation of protein:
- STAT3 (PMID 37836626)

Interactions in context:
- the compound inhibits the reaction [TGFB1 protein results in increased expression of ACTA2 mRNA] (PMID 38158113)
- the compound inhibits the reaction [TGFB1 protein results in increased expression of ACTA2 protein] (PMID 38158113)
- the compound results in decreased expression of and results in decreased phosphorylation of AKT1 protein (PMID 22841670)
- [the compound co-treated with TNFSF10 protein] results in decreased expression of BCL2L1 protein (PMID 21887462)
- [the compound co-treated with TNFSF10 protein] results in decreased expression of BCL2L10 protein (PMID 21887462)
- the compound affects the reaction [TNF protein affects the expression of BID protein] (PMID 21887462)
- the compound affects the reaction [TNFSF10 protein affects the expression of BID protein] (PMID 21887462)
- [the compound co-treated with TNFSF10 protein] results in decreased expression of BID protein (PMID 21887462)
- [the compound co-treated with TNFSF10 protein] results in decreased expression of BIRC5 protein (PMID 21887462)
- benzyloxycarbonylvalyl-alanyl-aspartyl fluoromethyl ketone inhibits the reaction [the compound results in increased activity of CASP12 protein] (PMID 25068992)
- the compound results in increased activity of and results in increased cleavage of CASP12 protein (PMID 25068992)
- the compound promotes the reaction [TNF protein results in increased cleavage of CASP3 protein] (PMID 21887462)
- the compound promotes the reaction [TNFSF10 protein results in increased cleavage of CASP3 protein] (PMID 21887462)
- the compound promotes the reaction [TNFSF10 protein results in increased cleavage of CASP7 protein] (PMID 21887462)
- the compound promotes the reaction [TNF protein results in increased cleavage of CASP8 protein] (PMID 21887462)
- the compound promotes the reaction [TNFSF10 protein results in increased cleavage of CASP8 protein] (PMID 21887462)
- the compound inhibits the reaction [TGFB1 protein results in increased expression of CCN2 mRNA] (PMID 38158113)
- the compound inhibits the reaction [TGFB1 protein results in increased expression of CCND1 mRNA] (PMID 38158113)
- the compound inhibits the reaction [TGFB1 protein results in decreased expression of CDH1 protein] (PMID 38158113)
- the compound inhibits the reaction [TGFB1 protein results in increased expression of COL1A1 mRNA] (PMID 38158113)
- the compound inhibits the reaction [TGFB1 protein results in increased expression of COL1A1 protein] (PMID 38158113)
- the compound inhibits the reaction [TGFB1 protein results in increased expression of and affects the localization of CTNNB1 protein] (PMID 38158113)
- CYP3A4 protein results in increased hydroxylation of the compound (PMID 30778299)
- CYP3A5 protein results in increased hydroxylation of the compound (PMID 30778299)
- the compound inhibits the reaction [TGFB1 protein results in increased expression of FN1 mRNA] (PMID 38158113)
- the compound inhibits the reaction [TGFB1 protein results in increased expression of FN1 protein] (PMID 38158113)
- the compound inhibits the reaction [TGFB1 protein results in increased phosphorylation of GSK3B protein] (PMID 38158113)
- the compound inhibits the reaction [TGFB1 protein results in increased expression of IL10 mRNA] (PMID 38158113)
- the compound inhibits the reaction [TGFB1 protein results in increased expression of MMP7 mRNA] (PMID 38158113)
- the compound inhibits the reaction [TGFB1 protein results in increased expression of MYC mRNA] (PMID 38158113)
- the compound promotes the reaction [TNF protein results in increased cleavage of PARP1 protein] (PMID 21887462)
- the compound promotes the reaction [TNFSF10 protein results in increased cleavage of PARP1 protein] (PMID 21259053, 21887462)
- the compound inhibits the reaction [TGFB1 protein results in increased expression of PDGFB mRNA] (PMID 38158113)
- the compound inhibits the reaction [TGFB1 protein results in increased expression of SNAI1 protein] (PMID 38158113)
- [the compound co-treated with TNFSF10 protein] results in decreased phosphorylation of STAT1 protein (PMID 21887462)
- [the compound co-treated with TNFSF10 protein] results in decreased phosphorylation of STAT3 protein (PMID 21887462)
- the compound inhibits the reaction [TGFB1 protein results in increased expression of VIM protein] (PMID 38158113)
- the compound inhibits the reaction [TGFB1 protein results in increased expression of WNT10B mRNA] (PMID 38158113)
- the compound inhibits the reaction [TGFB1 protein results in increased expression of WNT3 mRNA] (PMID 38158113)
- the compound inhibits the reaction [TGFB1 protein results in increased expression of WNT5B mRNA] (PMID 38158113)
- [the compound co-treated with TNFSF10 protein] results in increased expression of TNFRSF10B protein (PMID 21887462)
- TNFSF10 protein promotes the reaction [the compound results in increased expression of TNFRSF10B mRNA] (PMID 21887462)
- [the compound co-treated with TNFSF10 protein] results in decreased expression of XIAP protein (PMID 21887462)
- [chan su results in increased abundance of the compound] which results in increased susceptibility to TNFSF10 protein (PMID 21259053)

Effects on cell and tissue processes:
- benzyloxycarbonylvalyl-alanyl-aspartyl fluoromethyl ketone inhibits the reaction [the compound results in increased apoptotic process], in Bone and Bones, Cell Line, Tumor (PMID 25068992)
- the compound results in increased apoptotic process, in Bone and Bones, Cell Line, Tumor (PMID 25068992)
- DDIT3 protein affects the reaction [the compound results in increased apoptotic process], in Bone and Bones, Cell Line, Tumor (PMID 25068992)
- salubrinal inhibits the reaction [the compound results in increased apoptotic process], in Bone and Bones, Cell Line, Tumor (PMID 25068992)
- the compound inhibits the reaction [TGFB1 protein affects cell differentiation], in Lung, Fibroblasts, Cells, Cultured (PMID 38158113)
- the compound results in decreased cell growth, in Bone and Bones, Cell Line, Tumor (PMID 25068992)
- the compound inhibits the reaction [TGFB1 protein affects cell migration], in Lung, Fibroblasts, Cells, Cultured (PMID 38158113)
- the compound inhibits the reaction [TGFB1 protein affects cell population proliferation], in Lung, Fibroblasts, Cells, Cultured (PMID 38158113)
- the compound results in decreased cell population proliferation, in Bone and Bones, Cell Line, Tumor (PMID 25068992)
- benzyloxycarbonylvalyl-alanyl-aspartyl fluoromethyl ketone inhibits the reaction [the compound results in decreased cellular metabolic process], in Bone and Bones, Cell Line, Tumor (PMID 25068992)
- the compound results in decreased cellular metabolic process, in HL-60 Cells (PMID 35447139)
- the compound results in decreased cellular metabolic process, in Bone and Bones, Cell Line, Tumor (PMID 25068992)
- DDIT3 protein affects the reaction [the compound results in decreased cellular metabolic process], in Bone and Bones, Cell Line, Tumor (PMID 25068992)
- salubrinal inhibits the reaction [the compound results in decreased cellular metabolic process], in Bone and Bones, Cell Line, Tumor (PMID 25068992)
- the compound results in decreased mitotic G2 phase, in Hep G2 Cells (PMID 22841670)
- the compound results in increased negative regulation of cell population proliferation, in Hep G2 Cells (PMID 39949800)
- the compound results in increased negative regulation of cell population proliferation, in Liver, Tumor Cells, Cultured (PMID 39904859, 39949800)
- the compound results in increased negative regulation of cell population proliferation, in MDA-MB-231 Cells (PMID 37836626)
- the compound results in increased negative regulation of cell population proliferation, in Breast, Tumor Cells, Cultured (PMID 37836626)
- the compound results in increased negative regulation of mitotic cell cycle, in Hep G2 Cells (PMID 22841670)
- 2-(4-morpholinyl)-8-phenyl-4H-1-benzopyran-4-one promotes the reaction [the compound results in increased positive regulation of apoptotic process], in Hep G2 Cells (PMID 22841670)
- the compound promotes the reaction [TNF protein results in increased positive regulation of apoptotic process], in HeLa Cells (PMID 21887462)
- the compound promotes the reaction [TNFSF10 protein results in increased positive regulation of apoptotic process], in HeLa Cells (PMID 21887462)
- the compound promotes the reaction [TNFSF10 protein results in increased positive regulation of apoptotic process], in Breast, MDA-MB-231 Cells (PMID 21259053)
- the compound results in increased positive regulation of apoptotic process, in Hep G2 Cells (PMID 22841670)
- the compound results in increased positive regulation of apoptotic process, in MDA-MB-231 Cells (PMID 37836626)
- the compound results in increased positive regulation of apoptotic process, in Breast, Tumor Cells, Cultured (PMID 37836626)
- the compound results in increased positive regulation of apoptotic process, in Liver, Tumor Cells, Cultured (PMID 39904859)
- the compound promotes the reaction [TNF protein results in increased positive regulation of cysteine-type endopeptidase activity involved in apoptotic process], in HeLa Cells (PMID 21887462)
- the compound promotes the reaction [TNFSF10 protein results in increased positive regulation of cysteine-type endopeptidase activity involved in apoptotic process], in HeLa Cells (PMID 21887462)
- the compound promotes the reaction [TNFSF10 protein results in increased positive regulation of cysteine-type endopeptidase activity involved in apoptotic process], in Breast, MDA-MB-231 Cells (PMID 21259053)
- the compound inhibits the reaction [TGFB1 protein results in increased positive regulation of epithelial to mesenchymal transition], in A549 Cells (PMID 38158113)
- [the compound affects reactive oxygen species metabolic process] which results in increased abundance of Reactive Oxygen Species, in MDA-MB-231 Cells (PMID 37836626)
- [the compound affects reactive oxygen species metabolic process] which results in increased abundance of Reactive Oxygen Species, in Breast, Tumor Cells, Cultured (PMID 37836626)
- the compound affects regulation of cell cycle, in MDA-MB-231 Cells (PMID 37836626)
- the compound affects regulation of cell cycle, in Breast, Tumor Cells, Cultured (PMID 37836626)
- the compound affects regulation of mitochondrial membrane potential, in Hep G2 Cells, Mitochondria, Mitochondrial Membranes (PMID 22841670)
- the compound results in decreased wound healing, spreading of cells, in MDA-MB-231 Cells (PMID 37836626)
- the compound results in decreased wound healing, spreading of cells, in Breast, Tumor Cells, Cultured (PMID 37836626)
- the compound results in decreased wound healing, spreading of cells, in Liver, Tumor Cells, Cultured (PMID 39904859)

Compound: bufotalin (MeSH C004600)
